EC 1.14.99.15: 4-methoxybenzoate monooxygenase (O-demethylating) (BRENDA) (part 1 of 2)
Synonyms: 4-methoxybenzoate 4-monooxygenase (O-demethylating), 4-methoxybenzoate monooxygenase, 4-methoxybenzoate O-demethylase, CYP199A2, CYP199A4, cytochrome P450 199A2, oxygenase, 4-methoxybenzoate 4-mono- (O-demethylating), p-anisic O-demethylase, piperonylate-4-O-demethylase, RPA1871
KEGG pathways: Benzoate degradation; Microbial metabolism in diverse environments
MetaCyc pathways: 4-toluenecarboxylate degradation

Bernhardt, F.H.; Bill, E.; Trautwein, A.X.; Twilfer, H. 4-Methoxybenzoate monooxygenase from Pseudomonas putida: isolation, biochemical properties, substrate specificity, and reaction mechanisms of the enzyme components (1988), Methods Enzymol., 161, 281-294.
Organisms: Pseudomonas putida
Reaction and mechanism: 4-methoxybenzoate + reduced acceptor + O2 = 4-hydroxybenzoate + formaldehyde + acceptor + H2O (the bacterial enzyme is a two-component enzyme, consisting of an iron-sulfur flavoprotein (FMN), NADH-putidamonooxin-reductase and a ferredoxin-type, oxygen-activating protein, putidamonooxin)
Natural substrates and products: 4-methoxybenzoate + NADH + O2 -> 4-hydroxybenzoate + NAD+ + H2O + formaldehyde
Substrates and products: 3,4-dimethoxybenzoate + NADH + O2 -> 4-hydroxy-3-methoxybenzoate + NAD+ + H2O + formaldehyde; 3,4-methylenedioxybenzoate + NADH + O2 -> 3,4-dihydroxybenzoate + NAD+ + H2O + formaldehyde (piperonylate; product: protocatechuate); 3-hydroxybenzoate + NADH + O2 -> 3,4-dihydroxybenzoate + NAD+ + H2O (partial uncoupler; product: in the uncoupled part of the reaction, 3-hydroxybenzoate is not hydroxylated and H2O2 is a product, too); 3-methoxybenzoate + NADH + O2 -> 3-hydroxybenzoate + NAD+ + H2O + formaldehyde (partial uncoupler; product: in the uncoupled part of the reaction 3-methoxybenzoate is not hydroxylated, and H2O2 is a product, too); 3-nitro-4-methoxybenzoate + NADH + O2 -> 3-nitro-4-hydroxybenzoate + NAD+ + H2O + formaldehyde; 3-phenyl-4-methoxybenzoate + NADH + O2 -> 3-phenyl-4-hydroxybenzoate + NAD+ + H2O + formaldehyde (partial uncoupler; product: in the uncoupled part of the reaction 3-phenyl-4-methoxybenzoate is not hydroxylated and H2O2 is also a product of the reaction); 4-aminobenzoate + NADH + O2 -> 4-amino-3-hydroxybenzoate + NAD+ + H2O; 4-ethoxybenzoate + NADH + O2 -> 4-hydroxybenzoate + acetaldehyde + NAD+ + H2O; 4-Hydroxy-3-methoxybenzoate + NADH + O2 -> ? (vanillate, partial uncoupler); 4-hydroxybenzoate + NADH + O2 -> 3,4-dihydroxybenzoate + NAD+ + H2O; 4-methoxybenzoate + NADPH + O2 <=> 4-hydroxybenzoate + NADP+ + H2O + formaldehyde; 4-methylbenzoate + NADH + O2 -> 4-carboxybenzylalcohol + NAD+ + H2O (p-toluate, partial uncoupler; product: in the uncoupled part of the reaction, p-toluate is not hydroxylated and H2O2 is a product, too); 4-methylmercaptobenzoate + NADH + O2 -> ?; 4-vinylbenzoate + NADH + O2 -> 4-glycylbenzoate + NAD+ + H2O (external dioxygenase reaction by substrate induced modulation); overview: substrates that are not oxygenized while NADH-oxidation and O2-consumption are catalyzed, such as: benzoate, 3-chlorobenzoate, 4-chlorobenzoate, 2-hydroxybenzoate, 4-bromobenzoate, 2-aminobenzoate, 3-aminobenzoate, 4-trifluoromethylbenzoate, 4-tert-butylbenzoate; product: uncoupling substrates are not oxygenized, NAD+ and H2O2 being the only products of the reaction; overview: substrates being absolutely planar aromatic rings with a directly bound dissociable carboxy group are oxygenated under stoichiometric consumption of O2 and NADH; product: uncoupling substrates are not oxygenized, NAD+ and H2O2 being the only products of the reaction; N,N'-dimethyl-4-aminobenzoate + NADH + O2 -> 4-aminobenzoate + NAD+ + H2O + formaldehyde; N-methyl-4-aminobenzoate + NADH + O2 -> 4-aminobenzoate + NAD+ + H2O + formaldehyde
Cofactors: FMN; NADH (requirement, can be replaced by NADPH with 40% efficiency); NADPH (can replace NADH with 40% efficiency)
Metals and ions: Fe2+ (mononuclear non-heme iron protein, 2Fe-2S cluster); Fe2+ (both enzyme components are iron-sulfur proteins)
Activators (+): Putidamonooxin (essential part of the enzyme system, O2-activating 2Fe-2S-protein, identified by EPR and Mössbauer spectroscopy)
KM: 0.00063 mM for NADH (reconstituted enzyme); 0.03 mM for Putidamonooxin; 0.14 mM for NADPH (reconstituted enzyme)
Subunits: oligomer (3-4 * 41500, putidamonooxin, SDS-PAGE)
Molecular weight: 41500 Da (3-4 * 41500, putidamonooxin, SDS-PAGE)
pH optimum: 8
Temperature optimum: 30 °C (assay at)
Stability: 4-methoxybenzoate, stabilizes; ethanol, 5-15% v/v, stabilizes activity in buffer and crude extract
Storage: -20°C, freeze-dried partially purified reductase stable for months without loss of activity, purified reductase is 3-4 weeks stable after addition of NADH in N2-atmosphere; 0-4°C, more than 24 days stable in crude extract under anaerobic conditions
Oxidation stability: aerobic conditions, 0-4°C, 50% activity lost within 24 h

Wende, P.; Pfleger, K.; Bernhardt, F.H. Dioxygen activation by putidamonooxin: substrate-modulated reaction of activated dioxygen (1982), Biochem. Biophys. Res. Commun., 140, 527-532.
Organisms: Pseudomonas putida
Reaction and mechanism: 4-methoxybenzoate + reduced acceptor + O2 = 4-hydroxybenzoate + formaldehyde + acceptor + H2O (the bacterial enzyme is a two-component enzyme, consisting of an iron-sulfur flavoprotein (FMN), NADH-putidamonooxin-reductase and a ferredoxin-type, oxygen-activating protein, putidamonooxin)
Natural substrates and products: 4-methoxybenzoate + NADH + O2 -> 4-hydroxybenzoate + NAD+ + H2O + formaldehyde
Substrates and products: 3-hydroxybenzoate + NADH + O2 -> 3,4-dihydroxybenzoate + NAD+ + H2O (partial uncoupler; product: in the uncoupled part of the reaction, 3-hydroxybenzoate is not hydroxylated and H2O2 is a product, too); 3-nitro-4-methoxybenzoate + NADH + O2 -> 3-nitro-4-hydroxybenzoate + NAD+ + H2O + formaldehyde; 4-hydroxybenzoate + NADH + O2 -> 3,4-dihydroxybenzoate + NAD+ + H2O; 4-vinylbenzoate + NADH + O2 -> 4-glycylbenzoate + NAD+ + H2O (external dioxygenase reaction by substrate induced modulation); overview: substrates that are not oxygenized while NADH-oxidation and O2-consumption are catalyzed, such as: benzoate, 3-chlorobenzoate, 4-chlorobenzoate, 2-hydroxybenzoate, 4-bromobenzoate, 2-aminobenzoate, 3-aminobenzoate, 4-trifluoromethylbenzoate, 4-tert-butylbenzoate; product: uncoupling substrates are not oxygenized, NAD+ and H2O2 being the only products of the reaction
Cofactors: NADH
Metals and ions: Fe2+ (both enzyme components are iron-sulfur proteins)
Activators (+): Putidamonooxin
Temperature optimum: 30 °C (assay at)

Twilfer, H.; Bernhardt, F.H.; Gersonde, K. An electron-spin-resonance study on the redox-active centers of the 4-methoxybenzoate monooxygenase from Pseudomonas putida (1981), Eur. J. Biochem., 119, 595-602.
Organisms: Pseudomonas putida
Reaction and mechanism: 4-methoxybenzoate + reduced acceptor + O2 = 4-hydroxybenzoate + formaldehyde + acceptor + H2O (a terminal oxygenase)
Natural substrates and products: 4-methoxybenzoate + NADH + O2 -> 4-hydroxybenzoate + NAD+ + H2O + formaldehyde
Substrates and products: 4-aminobenzoate + NADH + O2 -> 4-amino-3-hydroxybenzoate + NAD+ + H2O; 4-hydroxybenzoate + NADH + O2 -> 3,4-dihydroxybenzoate + NAD+ + H2O; 4-methylbenzoate + NADH + O2 -> 4-carboxybenzylalcohol + NAD+ + H2O (p-toluate, partial uncoupler; product: in the uncoupled part of the reaction, p-toluate is not hydroxylated and H2O2 is a product, too); overview: substrates that are not oxygenized while NADH-oxidation and O2-consumption are catalyzed, such as: benzoate, 3-chlorobenzoate, 4-chlorobenzoate, 2-hydroxybenzoate, 4-bromobenzoate, 2-aminobenzoate, 3-aminobenzoate, 4-trifluoromethylbenzoate, 4-tert-butylbenzoate; product: uncoupling substrates are not oxygenized, NAD+ and H2O2 being the only products of the reaction
Cofactors: FMN (prosthetic group of the oxidoreductase); NADH
Metals and ions: Fe2+ (mononuclear non-heme iron protein, 2Fe-2S cluster); Fe2+ (both enzyme components are iron-sulfur proteins)
Activators (+): Putidamonooxin (essential part of the enzyme system, O2-activating 2Fe-2S-protein, identified by EPR and Mössbauer spectroscopy)
Inhibitors (-): Oxidized putidamonooxin (60% inhibition with 3-nitro-4-methoxybenzoate as substrate, fully reactivated by Fe2+ and sulfhydryl-reagents)
Temperature optimum: 30 °C (assay at)
Stability: substrate or substrate analogues stabilize putidamomooxin by preventing loss of Fe2+
Oxidation stability: putidamonooxin and NADH-reductase, extremely O2-sensitive, GSH, DTT, 2-mercaptoethanol prevent putidamonooxin oxidation of putdamonooxin

Bernhardt, F.H.; Kuthan, H. Dioxygen activation by putidamonooxin. The oxygen species formed and released under uncoupling conditions (1981), Eur. J. Biochem., 120, 547-555.
Organisms: Pseudomonas putida
Substrates and products: overview: substrates that are not oxygenized while NADH-oxidation and O2-consumption are catalyzed, such as: benzoate, 3-chlorobenzoate, 4-chlorobenzoate, 2-hydroxybenzoate, 4-bromobenzoate, 2-aminobenzoate, 3-aminobenzoate, 4-trifluoromethylbenzoate, 4-tert-butylbenzoate; product: uncoupling substrates are not oxygenized, NAD+ and H2O2 being the only products of the reaction
Cofactors: NADH
Metals and ions: Fe2+ (both enzyme components are iron-sulfur proteins)
Activators (+): Putidamonooxin
Temperature optimum: 30 °C (assay at)

Bernhardt, F.H.; Nastainczyk, W.; Seydewitz, U. Kinetic studies on a 4-methoxybenzoate O-demethylase from Pseudomonas putida (1977), Eur. J. Biochem., 72, 107-115.
Organisms: Pseudomonas putida
Natural substrates and products: 4-methoxybenzoate + NADH + O2 -> 4-hydroxybenzoate + NAD+ + H2O + formaldehyde
Substrates and products: 3-nitro-4-methoxybenzoate + NADH + O2 -> 3-nitro-4-hydroxybenzoate + NAD+ + H2O + formaldehyde; 3-nitro-4-methoxybenzoate + NADPH + O2 <=> 3-nitro-4-hydroxybenzoate + NADP+ + H2O + formaldehyde; 4-hydroxybenzoate + NADH + O2 -> 3,4-dihydroxybenzoate + NAD+ + H2O (product: ring hydroxylation); 4-methylbenzoate + NADH + O2 -> 4-carboxybenzylalcohol + NAD+ + H2O; 4-trifluoromethylbenzoate + NADH + O2 -> ?; N-methyl-4-aminobenzoate + NADH + O2 -> 4-aminobenzoate + NAD+ + H2O + formaldehyde
Cofactors: FMN; NADH (requirement, can be replaced by NADPH with 40% efficiency); NADPH (can replace NADH with 40% efficiency)
Metals and ions: Fe2+ (both enzyme components are iron-sulfur proteins)
Activators (+): Putidamonooxin
Inhibitors (-): 4-(2-Pyridylazo)resorcinol; 4-tert-Butylbenzoate (competitive inhibitor of the O-demethylation of 3-nitro-4-methoxybenzoate, hinders O2-binding or O2-activation); 8-hydroxyquinoline; Amytal; Atebrin; Bathocuproinedisulfonate; bathophenanthrolinedisulfate (preferentially inhibiting putidamonooxin); Cd2+; Co2+; Cu2+; Cumylhydroperoxide; Hg2+; Iodosobenzene; Ni2+; p-chloromercuribenzoate; rotenone; Zn2+
KM: 0.00007 mM for 4-Methoxybenzoate; 0.0003 mM for 3-Nitro-4-methoxybenzoate; 0.00063 mM for NADH (reconstituted enzyme); 0.0058 mM for 4-methylaminobenzoate; 0.009 mM for 4-Methylbenzoate; 0.024 mM for 4-trifluoromethylbenzoate; 0.029 mM for 4-hydroxybenzoate; 0.055 mM for O2 (+ benzoate); 0.14 mM for NADPH (reconstituted enzyme)
Specific activity: 0.018 µmol/min/mg (superoxide anion instead of substrate, putidamonooxin); 0.192 µmol/min/mg (3-nitro-4-methoxybenzoate, putidamonooxin); 0.27 µmol/min/mg (4-methoxybenzoate, putidamonooxin)
Temperature optimum: 30 °C (assay at)

Bernhardt, F.H.; Heymann, E.; Traylor, P.S. Chemical and spectral properties of putidamonooxin, the iron-containing and acid-labile-sulfur-containing monooxygenase of a 4-methoxybenzoate O-demethylase from Pseudomonas putida (1978), Eur. J. Biochem., 92, 209-223.
Organisms: Pseudomonas putida
Natural substrates and products: 4-methoxybenzoate + NADH + O2 -> 4-hydroxybenzoate + NAD+ + H2O + formaldehyde
Substrates and products: 3-nitro-4-methoxybenzoate + NADH + O2 -> 3-nitro-4-hydroxybenzoate + NAD+ + H2O + formaldehyde; 4-hydroxybenzoate + NADH + O2 -> 3,4-dihydroxybenzoate + NAD+ + H2O; 4-methylbenzoate + NADH + O2 -> 4-carboxybenzylalcohol + NAD+ + H2O (p-toluate, partial uncoupler; product: in the uncoupled part of the reaction, p-toluate is not hydroxylated and H2O2 is a product, too); 4-trifluoromethylbenzoate + NADH + O2 -> ?; overview: substrates that are not oxygenized while NADH-oxidation and O2-consumption are catalyzed, such as: benzoate, 3-chlorobenzoate, 4-chlorobenzoate, 2-hydroxybenzoate, 4-bromobenzoate, 2-aminobenzoate, 3-aminobenzoate, 4-trifluoromethylbenzoate, 4-tert-butylbenzoate; product: uncoupling substrates are not oxygenized, NAD+ and H2O2 being the only products of the reaction; N-methyl-4-aminobenzoate + NADH + O2 -> 4-aminobenzoate + NAD+ + H2O + formaldehyde
Metals and ions: Fe2+ (both enzyme components are iron-sulfur proteins)
Activators (+): Putidamonooxin
KM: 0.00007 mM for 4-Methoxybenzoate; 0.0003 mM for 3-Nitro-4-methoxybenzoate; 0.0058 mM for 4-methylaminobenzoate; 0.009 mM for 4-Methylbenzoate; 0.024 mM for 4-trifluoromethylbenzoate; 0.029 mM for 4-hydroxybenzoate; 0.055 mM for O2 (+ benzoate)
Subunits: oligomer (3-4 * 41500, putidamonooxin, SDS-PAGE); oligomer (3-4 * 33000-45000, putidamonooxin, SDS-PAGE)
Molecular weight: 41500 Da (3-4 * 41500, putidamonooxin, SDS-PAGE)

Bernhardt, F.H.; Pachowsky, H.; Staudinger, H. A 4-methoxybenzoate O-demethylase from Pseudomonas putida. A new type of monooxygenase system (1975), Eur. J. Biochem., 57, 241-256.
Organisms: Pseudomonas putida
Natural substrates and products: 4-methoxybenzoate + NADH + O2 -> 4-hydroxybenzoate + NAD+ + H2O + formaldehyde
Substrates and products: 3-nitro-4-methoxybenzoate + NADH + O2 -> 3-nitro-4-hydroxybenzoate + NAD+ + H2O + formaldehyde; N-methyl-4-aminobenzoate + NADH + O2 -> 4-aminobenzoate + NAD+ + H2O + formaldehyde
Cofactors: FMN; NADH
Metals and ions: Fe2+ (both enzyme components are iron-sulfur proteins)
Activators (+): Putidamonooxin
Inhibitors (-): 1,10-phenanthroline; 2,2'-dipyridyl; 5,5'-dithiobis(2-nitrobenzoate); 8-hydroxyquinoline; Amytal; Atebrin; Bathocuproinedisulfonate; bathophenanthrolinedisulfate; diethyldithiocarbamate; EDTA; KCN; p-chloromercuribenzoate (reversible by GSH); rotenone; Thenoyl trifluoroacetone
KM: 0.0007 mM for 3-Nitro-4-methoxybenzoate; 0.0014 mM for 4-Methoxybenzoate; 0.008 mM for NADH (reductase); 0.077 mM for N-methyl-4-aminobenzoate
Specific activity: 10.97 µmol/min/mg; 21.96 µmol/min/mg (4-methoxybenzoate)
Post-translational modification: glycoprotein (30% carbohydrate in each of the 50000 Da subunits)
pH optimum: 8
pH range: 7.3-9 (about half-maximal activity at pH 7.3 and 9.0, reductase)
Temperature optimum: 30 °C (assay at)
Stability: ethanol, 5-15% v/v, stabilizes activity in buffer and crude extract
Storage: -20°C, freeze-dried partially purified reductase stable for months without loss of activity, purified reductase is 3-4 weeks stable after addition of NADH in N2-atmosphere; 4°C, concentrated putidamonooxin stable for several months in N2-atmosphere with DTT and dithionite
Oxidation stability: putidamonooxin and NADH-reductase, extremely O2-sensitive, purification and storage of the reductase under anaerobic conditions

Bernhardt, F.H.; Ruf, H.H.; Ehrig, H. A 4-methoxybenzoate monooxygenase system from Pseudomonas putida. Circular dichroism studies on the iron--sulfur protein (1974), FEBS Lett., 43, 53-55.
Organisms: Pseudomonas putida
Natural substrates and products: 4-methoxybenzoate + NADH + O2 -> 4-hydroxybenzoate + NAD+ + H2O + formaldehyde
Substrates and products: 4-ethoxybenzoate + NADH + O2 -> 4-hydroxybenzoate + acetaldehyde + NAD+ + H2O; 4-hydroxybenzoate + NADH + O2 -> 3,4-dihydroxybenzoate + NAD+ + H2O; N-methyl-4-aminobenzoate + NADH + O2 -> 4-aminobenzoate + NAD+ + H2O + formaldehyde
Cofactors: FMN; NADH
Metals and ions: Fe2+ (both enzyme components are iron-sulfur proteins)
Activators (+): Putidamonooxin
Subunits: dimer (alpha2, 2 * 52000, putidamonooxin, SDS-PAGE)
Molecular weight: 52000 Da (alpha2, 2 * 52000, putidamonooxin, SDS-PAGE)
Temperature optimum: 30 °C (assay at)

Bernhardt, F.H.; Erdin, N.; Staudinger, H.; Ullrich, V. Interactions of substrates with a purified 4-methoxybenzoate monooxygenase system (O-demethylating) from Pseudomonas putida (1973), Eur. J. Biochem., 35, 126-134.
Organisms: Pseudomonas putida
Natural substrates and products: 4-methoxybenzoate + NADH + O2 -> 4-hydroxybenzoate + NAD+ + H2O + formaldehyde
Substrates and products: 3,4-dimethoxybenzoate + NADH + O2 -> 4-hydroxy-3-methoxybenzoate + NAD+ + H2O + formaldehyde; 3,4-methylenedioxybenzoate + NADH + O2 -> 3,4-dihydroxybenzoate + NAD+ + H2O + formaldehyde (piperonylate; product: protocatechuate); 3-hydroxybenzoate + NADH + O2 -> 3,4-dihydroxybenzoate + NAD+ + H2O (partial uncoupler; product: in the uncoupled part of the reaction, 3-hydroxybenzoate is not hydroxylated and H2O2 is a product, too); 3-methoxybenzoate + NADH + O2 -> 3-hydroxybenzoate + NAD+ + H2O + formaldehyde (partial uncoupler); 4-ethoxybenzoate + NADH + O2 -> 4-hydroxybenzoate + acetaldehyde + NAD+ + H2O; 4-Hydroxy-3-methoxybenzoate + NADH + O2 -> ? (vanillate, partial uncoupler); alkylbenzoates -> ?; product: uncoupling substrates are not oxygenized, NAD+ and H2O2 being the only products of the reaction; N,N'-dimethyl-4-aminobenzoate + NADH + O2 -> 4-aminobenzoate + NAD+ + H2O + formaldehyde; N-methyl-4-aminobenzoate + NADH + O2 -> 4-aminobenzoate + NAD+ + H2O + formaldehyde
Cofactors: FMN; NADH
Metals and ions: Fe2+ (both enzyme components are iron-sulfur proteins)
Activators (+): Putidamonooxin
Inhibitors (-): 3-Methoxybenzoate; 4-trifluoromethylbenzoate; benzoate (competitive inhibition)
KM: 0.0014 mM for 4-Methoxybenzoate; 0.0019 mM for O2 (+ 4-methoxybenzoate); 0.0038 mM for O2 (+ 3,4-dimethoxybenzoate); 0.01 mM for O2 (+ 4-ethoxybenzoate); 0.051 mM for O2 (+ N-methyl-4-aminobenzoate); 0.055 mM for O2 (+ 4-methylbenzoate); 0.077 mM for N-methyl-4-aminobenzoate
Specific activity: 0.002 µmol/min/mg (4-hyroxybenzoate, reductase); 0.004 µmol/min/mg (4-hydroxybenzoate, monooxygenase); 0.008 µmol/min/mg (3-methoxybenzoate, 4-methoxybenzoate, cell-free extract); 0.009 µmol/min/mg (N,N-dimethyl-4-aminobenzoate); 0.021 µmol/min/mg (4-hydroxy-3-methoxybenzoate); 0.023 µmol/min/mg (3-hydroxybenzoate, reconstituted enzyme); 0.024 µmol/min/mg (4-ethoxybenzoate, N-methyl-4-aminobenzoate); 0.025 µmol/min/mg (3,4-dimethoxybenzoate); 0.04 µmol/min/mg (4-methoxybenzoate, cell-free extract); 0.055 µmol/min/mg (4-hyxdroxybenzoate); 0.077 µmol/min/mg (4-hydroxybenzoate, reconstituted enzyme); 0.11 µmol/min/mg (3-methoxybenzoate); 0.178 µmol/min/mg (N-methyl-4-aminobenzoate); 0.314 µmol/min/mg (4-ethoxybenzoate, piperonylate); 0.345 µmol/min/mg (3,4-dimethoxybenzoate); 0.36 µmol/min/mg (4-methoxybenzoate)
pH optimum: 8
Temperature optimum: 30 °C (assay at)
Stability: NADH, not NADPH or substrate stabilize the reductase; substrate or substrate analogues stabilize putidamomooxin by preventing loss of Fe2+

Twilfer,H.; Sandfort, G; Bernhardt, F.H. Substrate and solvent isotope effects on the fate of the active oxygen species in substrate-modulated reactions of putidamonooxin (2000), Eur. J. Biochem., 267, 5926-5934.
Organisms: Pseudomonas putida
Natural substrates and products: 4-methoxybenzoate + NADH + O2 -> 4-hydroxybenzoate + NAD+ + H2O + formaldehyde
Substrates and products: 3-nitro-4-methoxybenzoate + NADH + O2 -> 3-nitro-4-hydroxybenzoate + NAD+ + H2O + formaldehyde; 3-phenyl-4-methoxybenzoate + NADH + O2 -> 3-phenyl-4-hydroxybenzoate + NAD+ + H2O + formaldehyde; 4-methylbenzoate + NADH + O2 -> 4-carboxybenzylalcohol + NAD+ + H2O; 4-trifluoromethylbenzoate + NADH + O2 -> ?; benzoate + NADH + O2 -> ?
KM: 0.0062 mM for 4-Methylbenzoate (reaction in D2O); 0.009 mM for 4-Methylbenzoate (reaction in H2O); 0.0144 mM for 4-trifluoromethylbenzoate (reaction in D2O); 0.024 mM for 4-trifluoromethylbenzoate (reaction in H2O); 0.0367 mM for benzoate (reaction in H2O); 0.055 mM for benzoate (reaction in D2O)
Specific activity: 194.5 µmol/min/mg (3-phenyl-4-[2H3]-methoxybenzoate, product formation, reaction in H2O); 207.8 µmol/min/mg (4-trifluoromethylbenzoate, oxygen uptake, reaction in D2O); 239.8 µmol/min/mg (3-phenyl-4-[2H3]-methoxybenzoate, product formation, reaction in D2O); 265.6 µmol/min/mg (benzoate, oxygen uptake, reaction in D2O); 295.1 µmol/min/mg (benzoate, oxygen uptake, reaction in H2O); 303.9 µmol/min/mg (3-phenyl-4-[1H3]-methoxybenzoate, product formation, reaction in H2O); 305.2 µmol/min/mg (4-methylbenzoate, NADH oxidation, reaction in H2O); 310.1 µmol/min/mg (3-phenyl-4-[2H3]-methoxybenzoate, oxygen uptake, reaction in D2O); 310.1 µmol/min/mg (3-phenyl-4-[2H3]-methoxybenzoate, oxygen uptake, reaction in H2O); 315.5 µmol/min/mg (4-trifluoromethylbenzoate, NADH oxidation, reaction in D2O); 317.2 µmol/min/mg (4-methylbenzoate, NADH oxidation, reaction in D2O); 317.4 µmol/min/mg (3-phenyl-4-[1H3]-methoxybenzoate, product formation, reaction in D2O); 326.7 µmol/min/mg (3-phenyl-4-[1H3]-methoxybenzoate, oxygen uptake, reaction in H2O); 329.2 µmol/min/mg (3-phenyl-4-[1H3]-methoxybenzoate, oxygen uptake, reaction in D2O); 339.1 µmol/min/mg (benzoate, NADH oxidation, reaction in D2O); 340.2 µmol/min/mg (3-phenyl-4-[2H3]-methoxybenzoate, NADH oxidation, reaction in H2O); 345 µmol/min/mg (4-trifluoromethylbenzoate, oxygen uptake, reaction in H2O); 345.6 µmol/min/mg (benzoate, NADH oxidation, reaction in H2O); 353.5 µmol/min/mg (3-phenyl-4-[2H3]-methoxybenzoate, NADH oxidation, reaction in D2O); 360.4 µmol/min/mg (3-phenyl-4-[1H3]-methoxybenzoate, NADH oxidation, reaction in H2O); 367 µmol/min/mg (4-methylbenzoate, oxygen uptake, reaction in H2O); 368 µmol/min/mg (4-methylbenzoate, oxygen uptake, reaction in D2O); 380.2 µmol/min/mg (3-phenyl-4-[1H3]-methoxybenzoate, NADH oxidation, reaction in D2O); 391.5 µmol/min/mg (4-methoxybenzoate, oxygen uptake, reaction in D2O); 394.1 µmol/min/mg (4-methoxybenzoate, oxygen uptake, reaction in H2O); 402.6 µmol/min/mg (3-nitro-4-methoxybenzoate, NADH oxidation, reaction in D2O); 409.7 µmol/min/mg (4-trifluoromethylbenzoate, NADH oxidation, reaction in H2O); 422.1 µmol/min/mg (3-nitro-4-methoxybenzoate, NADH oxidation, reaction in H2O); 432.4 µmol/min/mg (3-nitro-4-methoxybenzoate, oxygen uptake, reaction in H2O); 432.7 µmol/min/mg (3-nitro-4-methoxybenzoate, oxygen uptake, reaction in D2O); 442.2 µmol/min/mg (4-methoxybenzoate, NADH oxidation, reaction in D2O); 445 µmol/min/mg (4-methoxybenzoate, NADH oxidation, reaction in H2O); 450.9 µmol/min/mg (3-nitro-4-methoxybenzoate, product formation, reaction in H2O); 487.3 µmol/min/mg (3-nitro-4-methoxybenzoate, product formation, reaction in D2O)

Bell, S.G.; Hoskins, N.; Xu, F.; Caprotti, D.; Rao, Z.; Wong, L.L. Cytochrome P450 enzymes from the metabolically diverse bacterium Rhodopseudomonas palustris (2006), Biochem. Biophys. Res. Commun., 342, 191-196.
Organisms: Rhodopseudomonas palustris
Protein: isoform CYP199A2
Substrates and products: 3-chlorobenzoic acid + NADH + O2 -> ? + NAD+ + H2O; 4-chlorobenzaldehyde + NADH + O2 -> 4-chlorobenzoate + NAD+ + H2O; 4-chlorobenzoic acid + NADH + O2 -> ? + NAD+ + H2O; 4-ethylbenzoic acid + NADH + O2 -> ? + NAD+ + H2O; 4-isopropylbenzoic acid + NADH + O2 -> ? + NAD+ + H2O; 4-methoxybenzoic acid + NADH + O2 -> 4-hydroxybenzoate + formaldehyde + NAD+ + H2O; 4-methylbenzoic acid + NADH + O2 -> ? + NAD+ + H2O; 4-methylsalicylic acid + NADH + O2 -> ? + NAD+ + H2O; 4-t-butylbenzoic acid + NADH + O2 -> ? + NAD+ + H2O; benzoic acid + NADH + O2 -> ? + NAD+ + H2O; L-perillic acid + NADH + O2 -> ? + NAD+ + H2O; substrate binding induces a large type I spin-state shift, highest shifts are observed with benzoic acids and benzaldehydes containing a substitutent at the 4-position. Palustrisredoxin A is the natural electron transfer cofactor protein
Cofactors: palustrisredoxin A
Purification: recombinant enzyme
Names used: CYP199A2

Bell, S.G.; Xu, F.; Forward, I.; Bartlam, M.; Rao, Z.; Wong, L.L. Crystal structure of CYP199A2, a para-substituted benzoic acid oxidizing cytochrome P450 from Rhodopseudomonas palustris (2008), J. Mol. Biol., 383, 561-574.
Organisms: Rhodopseudomonas palustris
Natural substrates and products: 4-methoxybenzoate + reduced ferredoxin + O2 -> 4-hydroxybenzoate + formaldehyde + ferredoxin + H2O
Substrates and products: 4-ethylbenzoate + AH2 + O2 -> 4-(1-hydroxyethyl)-benzoate + 4-vinylbenzoate + A + H2O (a C-C bond dehydrogenation of an unbranched alkyl group, computational docking of 4-ethylbenzoate into the active site suggests that the substrate carboxylate oxygens interact with Ser97 and Ser247, and the beta-methyl group is located over the heme iron by Phe185, this binding orientation is consistent with the observed product profile of exclusive attack at the para substituent, overview); 4-methoxybenzoate + reduced putidaredoxin + O2 -> 4-hydroxybenzoate + formaldehyde + oxidized putidaredoxin + H2O (very low activity with putidaredoxin); CYP199A2 shows a strong preference for para-substituted benzoate over identically substituted ortho- and meta- benzoates, and para-substituted benzenes, benzyl alcohols and benzaldehydes, a cytochrome P450 enzyme, the substrate binding pocket is hydrophobic, with Ser97 and Ser247 being the only polar residues, substrate binding and substrate channeling mechanism and structure, overview
Cofactors: reduced ferredoxin
Metals and ions: Fe2+ (heme iron)
KM: steady-state kinetics
pH optimum: 7.4 (assay at)
Temperature optimum: 30 °C (assay at)
Crystal structure: purified recombinant CYP199A2, 16 ºC, the hanging drop vapor diffusion method under aerobic conditions, 0.0015 ml of protein solution is mixed with 0.0015 ml of reservoir solution, addition of 200 ml reservoir solution, containing 15% PEG 4000, 100 mM sodium citrate pH 5.6, 20% isopropanol with 4% v/v t-butanol, 1 week, X-ray diffraction structure deternnation and analysis at 2.0 A resolution
Cloning: overexpression of the His-tagged enzyme in Escherichia coli BL21(DE3)
Purification: recombinant His-tagged enzyme from Escherichia coli BL21(DE3) by nickel affinity chromatography and gel filtration
Names used: CYP199A2

Bell, S.G.; Xu, F.; Johnson, E.O.; Forward, I.M.; Bartlam, M.; Rao, Z.; Wong, L.L. Protein recognition in ferredoxin-P450 electron transfer in the class I CYP199A2 system from Rhodopseudomonas palustris (2009), J. Biol. Inorg. Chem., 15, 315-328.
Organisms: Rhodopseudomonas palustris, Rhodopseudomonas palustris CGA009
Protein: CGA009; gene RPA1871 [Rhodopseudomonas palustris, Rhodopseudomonas palustris CGA009]
Natural substrates and products: 4-methoxybenzoate + AH2 + O2 -> 4-hydroxybenzoate + formaldehyde + A + H2O [Rhodopseudomonas palustris, Rhodopseudomonas palustris CGA009]; 4-methoxybenzoate + reduced palustrisredoxin + O2 -> 4-hydroxybenzoate + formaldehyde + oxidized palustrisredoxin + H2O [Rhodopseudomonas palustris, Rhodopseudomonas palustris CGA009]; CYP199A2 activity is reconstituted by a class I electron transfer chain consisting of the associated [2Fe-2S] ferredoxin palustrisredoxin, Pux, and a flavoprotein palustrisredoxin reductase, PuR. Protein recognition in ferredoxin-P450 electron transfer in the class I CYP199A2 system, overview [Rhodopseudomonas palustris, Rhodopseudomonas palustris CGA009]
Substrates and products: CYP199A2 is a heme monooxygenase that catalyses the oxidation of para-substituted benzoic acids, the hydroxylation and desaturation of 4-ethylbenzoic acid, and thus may play a role in lignin degradation [Rhodopseudomonas palustris, Rhodopseudomonas palustris CGA009]
Cofactors: Ferredoxin [Rhodopseudomonas palustris]; heme [Rhodopseudomonas palustris]; PuxB, 2Fe-2S ferredoxin, palustrisredoxin B, supports substrate oxidation by CYP199A2 [Rhodopseudomonas palustris]; palustrisredoxin (CYP199A2 activity is reconstituted by a class I electron transfer chain consisting of the associated [2Fe-2S] ferredoxin palustrisredoxin, Pux, and a flavoprotein palustrisredoxin reductase, PuR. Protein recognition in ferredoxin-P450 electron transfer in the class I CYP199A2 system, overview. Interaction of CYP199A2 with PuxB mutants, structure of PuxB A105R, and with ferredoxin, detailed overview. RPA3956, PuxB, from strain CGA009 is a vertebrate-type [2Fe-2S] ferredoxin with the characteristic cysteine in ferredoxins involved in Fe-S cluster biogenesis, PuxB also supports substrate oxidation by CYP199A2) [Rhodopseudomonas palustris]
Metals and ions: Fe2+ ([Fe2-S2]-cluster in the cofactors, overview) [Rhodopseudomonas palustris]
Function: physiological function (CYP199A2 catalyzes the oxidative demethylation of 4-methoxybenzoic acid and the hydroxylation and desaturation of 4-ethylbenzoic acid, and thus may play a role in lignin degradation by this organism) [Rhodopseudomonas palustris]
pH optimum: 7.4 (assay at) [Rhodopseudomonas palustris]; 7.4 (the electron transfer to CYP199A2 is studied) [Rhodopseudomonas palustris]
Temperature optimum: 30 °C (assay at) [Rhodopseudomonas palustris]
Names used: 4-methoxybenzoate monooxygenase [Rhodopseudomonas palustris]; CYP199A2 [Rhodopseudomonas palustris]

Furuya, T.; Kino, K. Regioselective oxidation of indole- and quinolinecarboxylic acids by cytochrome P450 CYP199A2 (2010), Appl. Microbiol. Biotechnol., 85, 1861-1868.
Organisms: Rhodopseudomonas palustris
Protein: gene RPA1871
Substrates and products: the enzyme performs regioselective oxidation of indole- and quinolinecarboxylic acids, it oxidizes 2-naphthoic acid and 4-ethylbenzoic acid, substrate specificity and regioselectivity of CYP199A2, overview. CYP199A2 does not exhibit any activity towards indole and indole-3-carboxylic acid, whereas this enzyme oxidizes indole-2-carboxylic acid, indole-5-carboxylic acid, and indole-6-carboxylic acid. Indole-2-carboxylic acid is converted to 5- and 6-hydroxyindole-2-carboxylic acids at a ratio of 59:41. In contrast, the indole-6-carboxylic acid oxidation generates only one product, 2-indolinone-6-carboxylic acid. The oxidation product of quinoline-6-carboxylic acid is 3-hydroxyquinoline-6-carboxylic acid
Cloning: CYP199A2 gene RPA1871, coexpression with palustris redoxin gene from Rhodopseudomonas palustris and putidaredoxin reductase gene from Pseudomonas putida to provide the redox partners of CYP199A2 in Escherichia coli
Application: synthesis (CYP199A2 may be a valuable biocatalyst for the regioselective oxidation of various aromatic carboxylic acids)
Names used: CYP199A2; cytochrome P450 199A2

Furuya, T.; Arai, Y.; Kino, K. Biotechnological production of caffeic acid by bacterial cytochrome P450 CYP199A2 (2012), Appl. Environ. Microbiol., 78, 6087-6094.
Organisms: Rhodopseudomonas palustris
Protein: cyp199a2 (Q6N8N2)
Substrates and products: 2-naphthoic acid + AH2 + O2 -> 5-hydroxy-2-naphthoic acid + A + H2O (only the wild-type enzyme hydroxylates 2-naphthoic acid at the C-7 and C-8 positions, whereas all of the active F185 mutants exhibit a preference for C-5 hydroxylation); 2-naphthoic acid + AH2 + O2 -> 7-hydroxy-2-naphthoic acid + A + H2O (only the wild-type enzyme hydroxylates 2-naphthoic acid at the C-7 and C-8 positions, whereas all of the active F185 mutants exhibit a preference for C-5 hydroxylation); 2-naphthoic acid + AH2 + O2 -> 8-hydroxy-2-naphthoic acid + A + H2O (only the wild-type enzyme hydroxylates 2-naphthoic acid at the C-7 and C-8 positions, whereas all of the active F185 mutants exhibit a preference for C-5 hydroxylation); 4-coumaric acid + AH2 + O2 -> caffeic acid + A + H2O (the F185L mutant exhibits 5.5times higher hydroxylation activity for 4-coumaric acid than the wild-type enzyme, good substrate of enzyme mutant F185L, low activity with enzyme mutant sF185V, F185I, F185G, and F185A, moderate activity with the wild-type enzyme and mutants F185Y, F185W, F185S, and F185T with 4-coumaric acid); cinnamic acid + AH2 + O2 -> ? + A + H2O (good substrate of enzyme mutant F185L, and F185G, low activity with enzyme mutants F185V, F185I, F185A F185S, and F185T, no activity with the wild-type enzyme and mutants F185Y and F185W with cinnamic acid); substrate specficities of wild-type and F185 mutants, overview. The enzyme exhibits oxidation activity for aromatic carboxylic acids, including 2-naphthoic acid, 4-ethylbenzoic acid, and indole-and quinolinecarboxylic acids. No activity of the wild-type enzyme with cinnamic acid
Cofactors: heme (Phe at position 185 is situated directly above, and only 6.35 A from, the heme iron)
Metals and ions: Fe2+ (heme iron)
Variants: F185A (site-directed mutagenesis, the mutant shows activity with cinnamic acid in contrast to the wild-type enzyme); F185G (site-directed mutagenesis, the mutant shows activity with cinnamic acid in contrast to the wild-type enzyme); F185I (site-directed mutagenesis, the mutant shows activity with cinnamic acid in contrast to the wild-type enzyme); F185L (site-directed mutagenesis, the mutant shows activity with cinnamic acid in contrast to the wild-type enzyme, the F185L mutant exhibits 5.5times higher hydroxylation activity for 4-coumaric acid than the wild-type enzyme); F185S (site-directed mutagenesis, the mutant shows reduced activity with 2-naphthoic acid compared to the wild-type enzyme); F185T (site-directed mutagenesis, the mutant shows reduced activity with 2-naphthoic acid compared to the wild-type enzyme); F185V (site-directed mutagenesis, the mutant shows activity with cinnamic acid in contrast to the wild-type enzyme); F185W (site-directed mutagenesis, inactive mutant); F185Y (site-directed mutagenesis, inactive mutant); substrate specficities of wild-type and F185 mutants, overview
pH optimum: 7.5 (assay at)
Temperature optimum: 30 °C (assay at)
Cloning: expression of wild-type and mutant CYP199A2 in Escherichia coli strain BL21(DE3)
Names used: CYP199A2